Pathway figure: RNA interference mechanism: siRNA – The siRNA pathway begins with cleavage of dsRNA by enzyme DICER resulting in siRNA in the cytoplasm of cell [, ]
Paper: Nanocarrier mediated Delivery of siRNA/miRNA in Combination with Chemotherapeutic Agents for Cancer Therapy: Current Progress and Advances. Nishant S. Gandhi, et al. J Control Release. ;0:238-256. PMC4254052, F1

Caption: RNA interference mechanism: siRNA – The siRNA pathway begins with cleavage of dsRNA by enzyme DICER resulting in siRNA in the cytoplasm of cell [, ]. The siRNA then binds to Argonaute (AGO2) protein and RNA inducing silencing complex (RISC)[]. One strand of the siRNA duplex (the passenger strand) is removed by AGO2 resulting in RISC containing guide strand []. The activated RISC-siRNA binds to the complementary sequences on the mRNA and results in its cleavage and degradation []. Biogenesis of miRNA – The RNA polymerase II or III are responsible for the production of primary-miRNA’s (pri-miRNA) [, ]. In the nucleus, the resulting pri-miRNA’s are cleaved by the microprocessor complex Drosha []. The pre-miRNA is transported to the cytoplasm by Exportin 5(XPO5) and the loop structure is removed by the Dicer complex (Dicer – TAR binding protein) resulting in miRNA or miRNA duplexes [, ]. One strand of the duplex is incorporated into AGO2 and RISC which targets mRNA and results in its degradation[]. (Adapted with permission from ref.[]).
